GCAT (Homo sapiens): relations recorded in HumanCyc
These relations were computed from reaction records, so a cited paper may support only one of the underlying steps.

GCAT catalyses a step that follows the step catalysed by ABHD14B [PMID 31478652]; ACAA1 [PMID 6766863, 11330072]; ACAA2 [PMID 3536927, 4721607, 7649996, 7775433, 7923814, 8241273 and 13 more]; ACAT1 [PMID 676035, 3536927, 5725512, 10712613, 17371050, 20167786 and 1 more]; ACAT2 [PMID 15733928]; ACLY [PMID 22718913]; ACSS1 [PMID 4326157, 10712613, 11150295]; ACSS2 [PMID 10843999]; ACSS3; AGXT [PMID 6783036]; AGXT2 [PMID 2263504, 9038835, 9783918, 10712613, 15240345, 20018850]; ALDH1B1; ALDH3A1; ALDH3B1; ALDH3B2; ALDH6A1 [PMID 1527093, 6418146, 10712613, 10947204]; ANPEP; CNDP2 [PMID 19346245]; DPEP1 [PMID 6293969]; DPEP2 [PMID 12738806]; HADHB [PMID 3536927, 7649996, 7775433, 7923814, 9469587, 9568246 and 11 more]; HMGCL [PMID 8027038, 10712613, 11129331]; HMGCLL1 [PMID 22865860]; MLYCD [PMID 10455107, 10712613, 12123667, 12955715]; PIPOX [PMID 2263504, 10444331, 10642506, 10712613].
GCAT catalyses a step that follows the step catalysed by SCP2 [PMID 10706581, 10712613]; SHMT1 [PMID 627563, 8505317]; SHMT2 [PMID 627563, 2263504, 8505317, 8611185, 8999870, 9038835 and 1 more]; SLC36A1 [PMID 12809675]; SLC38A5; SLC6A18 [PMID 19478081]; SLC6A5; SLC6A9.
GCAT catalyses a step that precedes the step catalysed by AACS; ABHD14B [PMID 31478652]; ACAA1 [PMID 6766863, 11330072]; ACAA2 [PMID 2263504, 3536927, 4721607, 7649996, 7775433, 7923814 and 14 more]; ACAT1 [PMID 676035, 2263504, 3536927, 5725512, 10712613, 17371050 and 2 more]; ACAT2 [PMID 15733928]; ACLY [PMID 22718913]; ACSBG1; ACSBG2; ACSF3 [PMID 21846720]; ACSL1 [PMID 2263504, 9784915, 10479480, 10548543, 10675551, 10712613 and 1 more]; ACSL3 [PMID 2263504, 9784915, 10479480, 10675551, 10712613, 11707336]; ACSL6 [PMID 15655248]; ACSM1 [PMID 2263504, 3297476, 10434065, 10712613, 11470804]; ACSM3; ACSM4; ACSM5; ACSM6; ACSS1 [PMID 2263504, 4326157, 10712613, 11150295]; ACSS2 [PMID 10843999]; ACSS3; ALDH1B1; ALDH3A1; ALDH3B1; ALDH3B2.
GCAT catalyses a step that precedes the step catalysed by ALDH6A1 [PMID 1527093, 2263504, 6418146, 10712613, 10947204]; BCKDHA [PMID 1429740, 2263504, 2365818, 2914958, 3718468, 9621512 and 1 more]; BCKDHB [PMID 1429740, 2263504, 2365818, 2699399, 2914958, 3718468 and 3 more]; CPT1A [PMID 9691089]; CPT1B [PMID 9344464]; CPT1C; CPT2 [PMID 1528846, 1988962, 2263504, 10712613, 11274214]; DBT [PMID 1429740, 2263504, 2365818, 2914958, 3718468, 9621512 and 1 more]; DHTKD1 [PMID 23141293]; DLD [PMID 1429740, 1542694, 2263504, 2365818, 2914958, 3718468 and 5 more]; HADHB [PMID 2263504, 7639525, 7649996, 7775433, 7923814, 9469587 and 11 more]; SCP2 [PMID 2263504, 10706581, 10712613]; SLC27A2 [PMID 10198260, 21683154]; SLC27A4 [PMID 15653672]; SLC27A5.
GCAT controls consumption of acetyl-CoA(4-) [PMID 10712613]; glycine zwitterion.
GCAT controls production of L-2-amino-3-oxobutanoic acid zwitterion [PMID 3536927, 7827500, 12097150, 12361482]; coenzyme A(4-) [PMID 2263504, 10712613].